One subsystem of iIT341, a genome-scale metabolic model of Helicobacter pylori 26695: 5 reactions and 5 genes.

1. Phosphoglycerate dehydrogenase, EC 1.1.1.95
   3-Phospho-D-glycerate + NAD+ → 3-Phosphohydroxypyruvate + H+ + NADH  (cytosol)
   Genes: HP0096 and HP0397

2. Phosphoserine transaminase, EC 2.6.1.52
   3-Phosphohydroxypyruvate + L-Glutamate → 2-Oxoglutarate + O-Phospho-L-serine  (cytosol)
   Genes: HP0736

3. Phosphoserine phosphatase (L-serine), EC 3.1.3.3
   H2O + O-Phospho-L-serine → Phosphate + L-Serine  (cytosol)
   Genes: HP0652

4. Glycine hydroxymethyltransferase, reversible, EC 2.1.2.1
   L-Serine + 5,6,7,8-Tetrahydrofolate ⇌ Glycine + H2O + 5,10-Methylenetetrahydrofolate  (cytosol)
   Genes: glyA [HP0183]

5. Phosphoserine phosphatase  D serine, EC 3.1.3.3
   H2O + D-O-Phosphoserine → Phosphate + D-Serine  (cytosol)
   Genes: HP0652

Genes: glyA, HP0096, HP0397, HP0736, HP0652

Subsystem: Ser, Gly Biosynthesis